(9Z)-tricosene biosynthesis

Organisms with evidence: Homo sapiens, Arabidopsis thaliana, Physaria fendleri, Musca domestica
Source: MetaCyc
The source copy stores no step order; order and directions below are inferred from shared metabolites.

Identifier: PWY-7035
Synonyms: (Z)-9-tricosene biosynthesis
Pathway class: Alkene Biosynthesis
Expected taxonomic range: Insecta
Key reactions: 15-tetracosanal carbonylase

Reaction steps:
1. malonyl-CoA + oleoyl-CoA + H+ => (11Z)-3-oxoicosa-11-enoyl-CoA + CO2 + coenzyme A (EC 2.3.1.199; RXN-13322)
   enzyme: (11Z)-3-oxoicosa-11-enoyl-CoA synthase [Homo sapiens], encoded by ELOVL7 (A1L3X0); located in endoplasmic reticulum membrane, endoplasmic reticulum
   enzyme: 3-oxo-(11Z)-icos-11-enoyl-CoA synthase [Arabidopsis thaliana], encoded by FAE1 (At4g34520)
   enzyme: (11Z)-3-oxoicosenoyl-CoA synthase [Homo sapiens], encoded by ELOVL3 (Q9HB03); located in endoplasmic reticulum membrane, endoplasmic reticulum
   enzyme: 3-oxo-(11Z)-eicos-11-enoyl-CoA synthase, gene not recorded (protein acyl-CoA elongase)
   enzyme: 3-oxo-(11Z)-eicos-11-enoyl-CoA synthase [Physaria fendleri], encoded by KCS3 (Q93XD5)
2. (11Z)-3-oxoicosa-11-enoyl-CoA + NADPH + H+ => 3R-hydroxy-(11Z)-eicos-11-enoyl-CoA + NADP+ (EC 1.1.1.330; RXN-14484)
   enzyme: 3-oxo-(11Z)-eicos-11-enoyl-CoA reductase, gene not recorded (protein acyl-CoA elongase)
3. 3R-hydroxy-(11Z)-eicos-11-enoyl-CoA => (2E,11Z)-icosa-2,11-dienoyl-CoA + H2O (EC 4.2.1.134; RXN-14485)
   enzyme: 3-hydroxy-(11Z)-eicos-11-enoyl-CoA dehydratase, gene not recorded (protein acyl-CoA elongase)
4. (2E,11Z)-icosa-2,11-dienoyl-CoA + NADPH + H+ => (11Z)-icosenoyl-CoA + NADP+ (EC 1.3.1.93; RXN-14486)
   enzyme: trans-(11Z)-eicos-11-enoyl-CoA reductase, gene not recorded (protein acyl-CoA elongase)
5. malonyl-CoA + (11Z)-icosenoyl-CoA + H+ => (13Z)-3-oxodocos-13-enoyl-CoA + CO2 + coenzyme A (EC 2.3.1.199; RXN-20379)
   enzyme: (13Z)-3-oxodocosenoyl-CoA synthase [Homo sapiens], encoded by ELOVL1 (Q502X7); located in endoplasmic reticulum, membrane
6. (13Z)-3-oxodocos-13-enoyl-CoA + NADPH + H+ => (3R,13Z)-3-hydroxydocos-13-enoyl-CoA + NADP+ (EC 1.1.1.330; RXN-20380)
   no enzyme is linked to this step in the database
7. (3R,13Z)-3-hydroxydocos-13-enoyl-CoA => (2E,13Z)-docos-2,13-dienoyl-CoA + H2O (EC 4.2.1.134; RXN-20381)
   no enzyme is linked to this step in the database
8. (2E,13Z)-docos-2,13-dienoyl-CoA + NADPH + H+ => (13Z)-docosenoyl-CoA + NADP+ (EC 1.3.1.93; RXN-20382)
   no enzyme is linked to this step in the database
9. malonyl-CoA + (13Z)-docosenoyl-CoA + H+ => (15Z)-3-oxotetracos-15-enoyl-CoA + CO2 + coenzyme A (EC 2.3.1.199; RXN-20375)
   enzyme: 3-oxotetracos-15-enoyl-CoA synthase [Homo sapiens], encoded by ELOVL1 (Q502X7); located in endoplasmic reticulum, membrane
10. (15Z)-3-oxotetracos-15-enoyl-CoA + NADPH + H+ => (3R,15Z)-3-hydroxytetracos-15-enoyl-CoA + NADP+ (EC 1.1.1.330; RXN-20376)
   no enzyme is linked to this step in the database
11. (3R,15Z)-3-hydroxytetracos-15-enoyl-CoA => (2E,15Z)-tetracos-2,15-dienoyl-CoA + H2O (EC 4.2.1.134; RXN-20377)
   no enzyme is linked to this step in the database
12. (2E,15Z)-tetracos-2,15-dienoyl-CoA + NADPH + H+ => (15Z)-tetracosenoyl-CoA + NADP+ (EC 1.3.1.93; RXN-20378)
   no enzyme is linked to this step in the database
13. (15Z)-tetracosenoyl-CoA + NADH + H+ => (15Z)-tetracos-15-enal + coenzyme A + NAD+ (EC 1.2.1.-; RXN-13289)
   enzyme: (Z)-15-tetracosenoyl-CoA reductase, gene not recorded
14. (15Z)-tetracos-15-enal + oxygen + a reduced [NADPH-hemoprotein reductase] => (9Z)-tricosene + CO2 + an oxidized [NADPH-hemoprotein reductase] + H2O (EC 1.14.14.-; RXN-13288)
   enzyme: 15-tetracosanal carbonylase, gene not recorded (protein aldehyde decarbonylase)
   enzyme: 15-tetracosanal carbonylase [Musca domestica], encoded by CYP4G2

Genes (6): ELOVL7, FAE1, ELOVL3, KCS3, ELOVL1, CYP4G2
